A compound

Properties:
  Formula: C4H6N2O3R2

Reactions:
  Palmitoyl-CoA + this compound <=> CoA + O-Palmitoylglycoprotein (R04021, EC 2.3.1.142)

The compound described above: Mucus glycoprotein
KEGG compound C02705

Comment:
  Generic compound in reaction hierarchy

Cross-references:
  PubChem: 5668
